a holo [PedD acyl-carrier protein] (cpd48866) in ModelSEED biochemistry

formula C14H26N3O8PR2S, charge 0; SMILES *[NH2+][C@@H](COP(=O)([O-])OCC(C)(C)[C@@H](O)C(=O)NCCC(=O)NCCS)C(*)=O

MetaCyc PedD-ACP

Formed in:
- 3 NADPH + 2 S-Adenosyl-L-methionine + 4 H+ + 3 a malonyl-[PedD acyl-carrier protein] + a 2-{2-[(2R,5R,6R)-2-hydroxy-5,6-dimethyl-4-methylideneoxan-2-yl]acetamido}acetyl-[PedF polyketide synthase] <=> H2O + 3 NADP + 3 CO2 + 2 S-Adenosyl-homocysteine + 3 a holo [PedD acyl-carrier protein] + a (2E,5R,7S)-5,7-dihydroxy-8-{2-[(2R,5R,6R)-2-hydroxy-5,6-dimethyl-4-methylideneoxan-2-yl]acetamido}-4,4-dimethyloct-2-enoyl-[PedF polyketide synthase] (rxn57597)
- NADPH + S-Adenosyl-L-methionine + Acetyl-CoA + 2 H+ + 2 a malonyl-[PedD acyl-carrier protein] + a holo [PedI polyketide synthase] <=> NADP + CoA + 2 CO2 + S-Adenosyl-homocysteine + 2 a holo [PedD acyl-carrier protein] + (4S,5R)-5-hydroxy-4-methyl-3-oxohexanoyl-[PedI polyketide synthase] (rxn57822)
- NADPH + 2 H+ + a malonyl-[PedD acyl-carrier protein] + a (2E,5R,7S)-5,7-dihydroxy-8-{2-[(2R,5R,6R)-2-hydroxy-5,6-dimethyl-4-methylideneoxan-2-yl]acetamido}-4,4-dimethyloct-2-enoyl-[PedF polyketide synthase] <=> NADP + CO2 + a holo [PedD acyl-carrier protein] + a (3S)-3-hydroxy-4-[(4R,6S)-4-hydroxy-6-({2-[(2R,5R,6R)-2-hydroxy-5,6-dimethyl-4-methylideneoxan-2-yl]acetamido}methyl)-3,3-dimethyloxan-2-yl]butanoyl-[PedF polyketide synthase] (rxn57877)
- H+ + a malonyl-[PedD acyl-carrier protein] + (4R,5R)-5-hydroxy-4-methyl-3-methylidenehexanoyl-[PedI polyketide synthase] <=> CO2 + a holo [PedD acyl-carrier protein] + a 2-[(2R,5R,6R)-2-hydroxy-5,6-dimethyl-4-methylideneoxan-2-yl]acetyl-[PedI polyketide synthase] (rxn57936)
- H2O + an acetyl-[PedN acyl-carrier protein] + (4S,5R)-5-hydroxy-4-methyl-3-oxohexanoyl-[PedI polyketide synthase] <=> H+ + a holo [PedD acyl-carrier protein] + 3-hydroxy-3-[(2S,3R)-3-hydroxybutan-2-yl]pentanedioyl-[PedI polyketide synthase] (rxn58103)
- ATP + 4 NADPH + 2 S-Adenosyl-L-methionine + Glycine + 5 H+ + 4 a malonyl-[PedD acyl-carrier protein] + a holo [PedF polyketide synthase] + a 2-[(2R,5R,6R)-2-hydroxy-5,6-dimethyl-4-methylideneoxan-2-yl]acetyl-[PedI polyketide synthase] <=> H2O + 4 NADP + 4 CO2 + PPi + AMP + 2 S-Adenosyl-homocysteine + 4 a holo [PedD acyl-carrier protein] + a (3S)-3-hydroxy-4-[(4R,6S)-4-hydroxy-6-({2-[(2R,5R,6R)-2-hydroxy-5,6-dimethyl-4-methylideneoxan-2-yl]acetamido}methyl)-3,3-dimethyloxan-2-yl]butanoyl-[PedF polyketide synthase] + a holo [PedI polyketide synthase] (rxn58336)
Consumed in:
- Malonyl-CoA + a holo [PedD acyl-carrier protein] <=> CoA + a malonyl-[PedD acyl-carrier protein] (rxn57540)